Curated chemical-gene interactions, Comparative Toxicogenomics Database (part 1 of 2)
Organism: Homo sapiens

The compound results in increased expression of protein:
- DUSP1, DUSP6 (PMID 32941855)

The compound results in increased phosphorylation of protein:
- MAPK1, MAPK3 (PMID 32941855)

Interactions in context:
- Adenosine Diphosphate inhibits the reaction [the compound results in increased expression of DUSP1 protein] (PMID 32941855)
- Adenosine Triphosphate inhibits the reaction [the compound results in increased expression of DUSP1 protein] (PMID 32941855)
- Anthraquinones analog inhibits the reaction [Adenosine Diphosphate promotes the reaction [the compound results in decreased expression of DUSP1 protein]] (PMID 32941855)
- AZ10606120 inhibits the reaction [Adenosine Triphosphate promotes the reaction [the compound results in decreased expression of DUSP1 protein]] (PMID 32941855)
- Adenosine Diphosphate inhibits the reaction [the compound results in increased expression of DUSP6 protein] (PMID 32941855)
- Adenosine Triphosphate inhibits the reaction [the compound results in increased expression of DUSP6 protein] (PMID 32941855)
- Anthraquinones analog inhibits the reaction [Adenosine Diphosphate promotes the reaction [the compound results in decreased expression of DUSP6 protein]] (PMID 32941855)
- AZ10606120 inhibits the reaction [Adenosine Triphosphate promotes the reaction [the compound results in decreased expression of DUSP6 protein]] (PMID 32941855)
- Adenosine Diphosphate promotes the reaction [the compound results in increased expression of and affects the localization of H2AX protein modified form] (PMID 32941855)
- Adenosine Monophosphate promotes the reaction [the compound results in increased expression of and affects the localization of H2AX protein modified form] (PMID 32941855)
- Adenosine promotes the reaction [the compound results in increased expression of and affects the localization of H2AX protein modified form] (PMID 32941855)
- Adenosine Triphosphate promotes the reaction [the compound results in increased expression of and affects the localization of H2AX protein modified form] (PMID 32941855)
- Anthraquinones analog inhibits the reaction [Adenosine Diphosphate promotes the reaction [the compound results in increased expression of and affects the localization of H2AX protein modified form]] (PMID 32941855)
- AZ10606120 inhibits the reaction [Adenosine Triphosphate promotes the reaction [the compound results in increased expression of and affects the localization of H2AX protein modified form]] (PMID 32941855)
- the compound results in increased expression of and affects the localization of H2AX protein modified form (PMID 32941855)
- Guanosine Diphosphate inhibits the reaction [the compound results in increased expression of and affects the localization of H2AX protein modified form] (PMID 32941855)
- Guanosine inhibits the reaction [the compound results in increased expression of and affects the localization of H2AX protein modified form] (PMID 32941855)
- Guanosine Triphosphate inhibits the reaction [the compound results in increased expression of and affects the localization of H2AX protein modified form] (PMID 32941855)
- Inosine Diphosphate inhibits the reaction [the compound results in increased expression of and affects the localization of H2AX protein modified form] (PMID 32941855)
- Inosine inhibits the reaction [the compound results in increased expression of and affects the localization of H2AX protein modified form] (PMID 32941855)
- pyridoxal phosphate-6-azophenyl-2',4'-disulfonic acid inhibits the reaction [Adenosine Triphosphate promotes the reaction [the compound results in increased expression of and affects the localization of H2AX protein modified form]] (PMID 32941855)
- U 0126 inhibits the reaction [Adenosine Diphosphate promotes the reaction [the compound results in increased expression of and affects the localization of H2AX protein modified form]] (PMID 32941855)
- U 0126 inhibits the reaction [Adenosine Triphosphate promotes the reaction [the compound results in increased expression of and affects the localization of H2AX protein modified form]] (PMID 32941855)
- Uridine Diphosphate inhibits the reaction [the compound results in increased expression of and affects the localization of H2AX protein modified form] (PMID 32941855)
- Uridine Triphosphate inhibits the reaction [the compound results in increased expression of and affects the localization of H2AX protein modified form] (PMID 32941855)
- Anthraquinones analog inhibits the reaction [Adenosine Diphosphate promotes the reaction [the compound results in increased phosphorylation of MAPK1 protein]] (PMID 32941855)
- AZ10606120 inhibits the reaction [Adenosine Triphosphate promotes the reaction [the compound results in increased phosphorylation of MAPK1 protein]] (PMID 32941855)
- Anthraquinones analog inhibits the reaction [Adenosine Diphosphate promotes the reaction [the compound results in increased phosphorylation of MAPK3 protein]] (PMID 32941855)
- AZ10606120 inhibits the reaction [Adenosine Triphosphate promotes the reaction [the compound results in increased phosphorylation of MAPK3 protein]] (PMID 32941855)
- Adenosine Diphosphate promotes the reaction [the compound results in increased expression of and affects the localization of TP53BP1 protein] (PMID 32941855)
- Adenosine Monophosphate promotes the reaction [the compound results in increased expression of and affects the localization of TP53BP1 protein] (PMID 32941855)
- Adenosine promotes the reaction [the compound results in increased expression of and affects the localization of TP53BP1 protein] (PMID 32941855)
- Adenosine Triphosphate promotes the reaction [the compound results in increased expression of and affects the localization of TP53BP1 protein] (PMID 32941855)
- Anthraquinones analog inhibits the reaction [Adenosine Diphosphate promotes the reaction [the compound results in increased expression of and affects the localization of TP53BP1 protein]] (PMID 32941855)
- AZ10606120 inhibits the reaction [Adenosine Triphosphate promotes the reaction [the compound results in increased expression of and affects the localization of TP53BP1 protein]] (PMID 32941855)
- the compound results in increased expression of and affects the localization of TP53BP1 protein (PMID 32941855)
- Guanosine Diphosphate inhibits the reaction [the compound results in increased expression of and affects the localization of TP53BP1 protein] (PMID 32941855)
- Guanosine inhibits the reaction [the compound results in increased expression of and affects the localization of TP53BP1 protein] (PMID 32941855)
- Guanosine Triphosphate inhibits the reaction [the compound results in increased expression of and affects the localization of TP53BP1 protein] (PMID 32941855)
- Inosine Diphosphate inhibits the reaction [the compound results in increased expression of and affects the localization of TP53BP1 protein] (PMID 32941855)
- Inosine inhibits the reaction [the compound results in increased expression of and affects the localization of TP53BP1 protein] (PMID 32941855)
- pyridoxal phosphate-6-azophenyl-2',4'-disulfonic acid inhibits the reaction [Adenosine Triphosphate promotes the reaction [the compound results in increased expression of and affects the localization of TP53BP1 protein]] (PMID 32941855)
- U 0126 inhibits the reaction [Adenosine Diphosphate promotes the reaction [the compound results in increased expression of and affects the localization of TP53BP1 protein]] (PMID 32941855)
- U 0126 inhibits the reaction [Adenosine Triphosphate promotes the reaction [the compound results in increased expression of and affects the localization of TP53BP1 protein]] (PMID 32941855)
- Uridine Diphosphate inhibits the reaction [the compound results in increased expression of and affects the localization of TP53BP1 protein] (PMID 32941855)
- Uridine Triphosphate inhibits the reaction [the compound results in increased expression of and affects the localization of TP53BP1 protein] (PMID 32941855)

Effects on cell and tissue processes:
- Adenosine Diphosphate promotes the reaction [the compound results in increased cellular response to gamma radiation], in Bronchi, Epithelial Cells, Cell Line, Transformed (PMID 32941855)
- Adenosine Diphosphate promotes the reaction [the compound results in increased cellular response to gamma radiation], in A549 Cells (PMID 32941855)
- Adenosine Monophosphate promotes the reaction [the compound results in increased cellular response to gamma radiation], in Bronchi, Epithelial Cells, Cell Line, Transformed (PMID 32941855)
- Adenosine promotes the reaction [the compound results in increased cellular response to gamma radiation], in Bronchi, Epithelial Cells, Cell Line, Transformed (PMID 32941855)
- Adenosine Triphosphate promotes the reaction [the compound results in increased cellular response to gamma radiation], in Bronchi, Epithelial Cells, Cell Line, Transformed (PMID 32941855)
- Adenosine Triphosphate promotes the reaction [the compound results in increased cellular response to gamma radiation], in A549 Cells (PMID 32941855)
- the compound results in increased cellular response to gamma radiation, in Bronchi, Epithelial Cells, Cell Line, Transformed (PMID 32941855)
- the compound results in increased cellular response to gamma radiation, in A549 Cells (PMID 32941855)
- Guanosine Diphosphate inhibits the reaction [the compound results in increased cellular response to gamma radiation], in Bronchi, Epithelial Cells, Cell Line, Transformed (PMID 32941855)
- Guanosine inhibits the reaction [the compound results in increased cellular response to gamma radiation], in Bronchi, Epithelial Cells, Cell Line, Transformed (PMID 32941855)
- Guanosine Triphosphate inhibits the reaction [the compound results in increased cellular response to gamma radiation], in Bronchi, Epithelial Cells, Cell Line, Transformed (PMID 32941855)
- Inosine Diphosphate inhibits the reaction [the compound results in increased cellular response to gamma radiation], in Bronchi, Epithelial Cells, Cell Line, Transformed (PMID 32941855)
- Inosine inhibits the reaction [the compound results in increased cellular response to gamma radiation], in Bronchi, Epithelial Cells, Cell Line, Transformed (PMID 32941855)
- Uridine Diphosphate inhibits the reaction [the compound results in increased cellular response to gamma radiation], in Bronchi, Epithelial Cells, Cell Line, Transformed (PMID 32941855)
- Uridine Triphosphate inhibits the reaction [the compound results in increased cellular response to gamma radiation], in Bronchi, Epithelial Cells, Cell Line, Transformed (PMID 32941855)
- Adenosine Diphosphate inhibits the reaction [the compound results in increased mitotic G2 DNA damage checkpoint signaling], in Bronchi, Epithelial Cells, Cell Line, Transformed (PMID 32941855)
- Adenosine Triphosphate inhibits the reaction [the compound results in increased mitotic G2 DNA damage checkpoint signaling], in Bronchi, Epithelial Cells, Cell Line, Transformed (PMID 32941855)
- the compound results in increased mitotic G2 DNA damage checkpoint signaling, in Bronchi, Epithelial Cells, Cell Line, Transformed (PMID 32941855)
- Adenosine Diphosphate inhibits the reaction [the compound results in increased negative regulation of cell population proliferation], in Bronchi, Epithelial Cells, Cell Line, Transformed (PMID 32941855)
- Adenosine Triphosphate inhibits the reaction [the compound results in increased negative regulation of cell population proliferation], in Bronchi, Epithelial Cells, Cell Line, Transformed (PMID 32941855)
- Anthraquinones analog inhibits the reaction [Adenosine Diphosphate inhibits the reaction [the compound results in increased negative regulation of cell population proliferation]], in Bronchi, Epithelial Cells, Cell Line, Transformed (PMID 32941855)
- AZ10606120 inhibits the reaction [Adenosine Triphosphate inhibits the reaction [the compound results in increased negative regulation of cell population proliferation]], in Bronchi, Epithelial Cells, Cell Line, Transformed (PMID 32941855)
- the compound results in increased negative regulation of cell population proliferation, in Bronchi, Epithelial Cells, Cell Line, Transformed (PMID 32941855)
- the compound results in increased negative regulation of cell population proliferation, in A549 Cells (PMID 32941855)
- U 0126 inhibits the reaction [Adenosine Diphosphate inhibits the reaction [the compound results in increased negative regulation of cell population proliferation]], in Bronchi, Epithelial Cells, Cell Line, Transformed (PMID 32941855)
- U 0126 inhibits the reaction [Adenosine Triphosphate inhibits the reaction [the compound results in increased negative regulation of cell population proliferation]], in Bronchi, Epithelial Cells, Cell Line, Transformed (PMID 32941855)
- the compound results in increased positive regulation of apoptotic process, in Bronchi, Epithelial Cells, Cell Line, Transformed (PMID 32941855)
- [Adenosine Diphosphate results in increased positive regulation of double-strand break repair] inhibits the reaction [the compound results in increased expression of and affects the localization of H2AX protein modified form], in Bronchi, Epithelial Cells, Cell Line, Transformed, Chromosomes (PMID 32941855)
- [Adenosine Diphosphate results in increased positive regulation of double-strand break repair] inhibits the reaction [the compound results in increased expression of and affects the localization of TP53BP1 protein], in Bronchi, Epithelial Cells, Cell Line, Transformed, Chromosomes (PMID 32941855)
- [Adenosine Triphosphate results in increased positive regulation of double-strand break repair] inhibits the reaction [the compound results in increased expression of and affects the localization of H2AX protein modified form], in Bronchi, Epithelial Cells, Cell Line, Transformed, Chromosomes (PMID 32941855)
- [Adenosine Triphosphate results in increased positive regulation of double-strand break repair] inhibits the reaction [the compound results in increased expression of and affects the localization of TP53BP1 protein], in Bronchi, Epithelial Cells, Cell Line, Transformed, Chromosomes (PMID 32941855)
- Anthraquinones analog inhibits the reaction [[Adenosine Diphosphate results in increased positive regulation of double-strand break repair] inhibits the reaction [the compound results in increased expression of and affects the localization of H2AX protein modified form]], in Bronchi, Epithelial Cells, Cell Line, Transformed, Chromosomes (PMID 32941855)
- Anthraquinones analog inhibits the reaction [[Adenosine Diphosphate results in increased positive regulation of double-strand break repair] inhibits the reaction [the compound results in increased expression of and affects the localization of TP53BP1 protein]], in Bronchi, Epithelial Cells, Cell Line, Transformed, Chromosomes (PMID 32941855)
- AZ10606120 inhibits the reaction [[Adenosine Triphosphate results in increased positive regulation of double-strand break repair] inhibits the reaction [the compound results in increased expression of and affects the localization of H2AX protein modified form]], in Bronchi, Epithelial Cells, Cell Line, Transformed, Chromosomes (PMID 32941855)
- AZ10606120 inhibits the reaction [[Adenosine Triphosphate results in increased positive regulation of double-strand break repair] inhibits the reaction [the compound results in increased expression of and affects the localization of TP53BP1 protein]], in Bronchi, Epithelial Cells, Cell Line, Transformed, Chromosomes (PMID 32941855)
- U 0126 inhibits the reaction [[Adenosine Diphosphate results in increased positive regulation of double-strand break repair] inhibits the reaction [the compound results in increased expression of and affects the localization of H2AX protein modified form]], in Bronchi, Epithelial Cells, Cell Line, Transformed, Chromosomes (PMID 32941855)
- U 0126 inhibits the reaction [[Adenosine Diphosphate results in increased positive regulation of double-strand break repair] inhibits the reaction [the compound results in increased expression of and affects the localization of TP53BP1 protein]], in Bronchi, Epithelial Cells, Cell Line, Transformed, Chromosomes (PMID 32941855)
- U 0126 inhibits the reaction [[Adenosine Triphosphate results in increased positive regulation of double-strand break repair] inhibits the reaction [the compound results in increased expression of and affects the localization of H2AX protein modified form]], in Bronchi, Epithelial Cells, Cell Line, Transformed, Chromosomes (PMID 32941855)

Compound: Cesium-137 (MeSH C000614989)
